Cg3239 regulon
Corynebacterium aurimucosum ATCC 700975, RegPrecise 3

Biological process: Metabolite transport
Regulator family: LysR
Regulator locus tag: cauri_2410
Regulog: Cg3239 - Corynebacteriaceae
Regulator type: Transcription factor
Regulation mode: repressor
Size: 2 genes in 2 operons
Method: comparative genomics reconstruction; positions are relative to the first gene's start codon

Regulated operons:
Operon cg3240
  Site: ATGCACACCTCGCAT at -72 (score 4.4)
  cg3240 (cauri_2411): Predicted permease
Operon cg3239
  Site: ATGCGAGGTGTGCAT at -13 (score 4.4)
  cg3239 (cauri_2410): Predicted transcriptional regulator Cg3239, LysR family
